Compound: 3-Amino-4,7-dihydroxy-8-chlorocoumarin
KEGG compound C12469

Properties
* Formula: C9H6ClNO4
* Exact mass: 226.9985
* Mol weight: 227.60

Reactions
* 3-Amino-4,7-dihydroxycoumarin <=> 3-Amino-4,7-dihydroxy-8-chlorocoumarin (R06766)
* 3-Amino-4,7-dihydroxy-8-chlorocoumarin + 3-Dimethylallyl-4-hydroxybenzoate <=> Chlorobiocic acid (R06776)

Pathways
* Novobiocin biosynthesis (map00401)
* Biosynthesis of secondary metabolites (map01110)

Cross-references
* PubChem: 582859
* NIKKAJI: J2.783.680A
